One subsystem of OptFlux repository model iVS941, a genome-scale metabolic model of Methanosarcina acetivorans C2A: 4 reactions and 11 genes.
The model file names no subsystems; reactions are grouped by the subsystem or pathway that their identifiers have in BiGG, VMH, KEGG or MetaCyc, so a group may be only a fragment of its pathway.

1. glutamine synthetase, EC 6.3.1.2
   ATP + L Glutamate + Ammonium → ADP + L Glutamine + H + Phosphate  (cytosol)
   Genes: MA_RS17650 or glnA

2. glutamyl tRNA Gln amidotransferase, EC 6.3.5.7
   ATP + L Glutamine + L Glutamyl tRNA Gln + H2O → ADP + L Glutaminyl tRNA Gln + L Glutamate + H + Phosphate  (cytosol)
   Genes: (gatA and gatB) or (gatE and gatC)

3. Glutamate Decarboxylase, EC 4.1.1.15
   L Glutamate + H → 4 Aminobutanoate + CO2  (cytosol)
   Genes: mfnA or gad or MA_RS15770 or MA_RS18280

4. glutamate dehydrogenase NAD, EC 1.4.1.2, 1.4.1.3, 1.4.1.4
   L Glutamate + H2O + Nicotinamide adenine dinucleotide → 2 Oxoglutarate + H + Nicotinamide adenine dinucleotide reduced + Ammonium  (cytosol)
   Genes: MA_RS16565

Subsystem: Glutamate metabolism